Regulon: TtrR regulon
Species: Vibrio parahaemolyticus RIMD 2210633
Database: RegPrecise 3
Biological process: Tetrathionate reduction
Effector: Tetrathionate
Regulator family: LuxR
Regulator locus tag: VP2009
Regulog: TtrR - Vibrionales
Regulator type: Transcription factor
Size: 3 genes in 2 operons
Method: comparative genomics reconstruction; positions are relative to the first gene's start codon

Regulated operons:
Operon ttrC
  Site: GGGTATGTGGAAATCCACTATATC at -89 (score 6.4)
  ttrC (VP2011): Tetrathionate reductase subunit B
Operon ttrS-ttrR
  Site: GATATAGTGGATTTCCACATACCC at -215 (score 6.4)
  ttrS (VP2010): Tetrathionate reduction sensor protein TtrS
  ttrR (VP2009): Tetrathionate reduction response regulator protein TtrR, LuxR family
